Pathway figure: Gene Expression Changes during the Development of Acute Lung Injury Role of Transforming Growth Factor B
Paper: Gene Expression Changes during the Development of Acute Lung Injury Role of Transforming Growth Factor β. Scott C. Wesselkamper, et al. Am J Respir Crit Care Med. 2005 Dec 1;172(11):1399-1411. PMC2718437, F2a
Candidate Homo sapiens genes, from OCR of the figure and alias matching: BMP4, SMAD9, BAMBI, STAT3, SPP1, ENG, SMAD7, SMAD2, TGFBR2, SMAD4, TGFB1, LTBP1, FST, IL10, SMAD3, LEF1, SMAD5, SMAD6, FOS, CREBBP, RUNX2, THBS1, SMAD1, NOG, SAR1A, MET, JAK1, RUNX3, INHBA, MAPK9, JUN, ENOX2, SKI

Caption: Expression changes in genes of the TGF-β signaling pathway in lungs of mice exposed to nickel as measured by oligonucleotide microarray and reverse transcriptase–polymerase chain reaction (RT-PCR). (A) Changes in gene expression are expressed using the GenMAPP format. Genes that were increased atleast 1.5-fold over control values and had a significance value of p ⩽ 0.05 are labeled in red. Those genes that were decreased atleast 1.5-fold from control values and had a significance value of p ⩽ 0.05 are labeled in green. Those genes that did not meet the aforementioned criteria are labeled in gray, and those genes that were not on the array are labeled in white. (B) RT-PCR analysis of mRNA for genes that are activators of TGF-β after 24, 48, or 72 h of exposure. Data are presented as fold changes over control values (n = 5 mice/group, means ± SEM) and are normalized to ribosomal protein S2 (Rps2) expression. * Denotes significant difference from nonexposed control group, p < 0.05. ITGAV = integrin αV; THBS1 = thrombospondin 1. (C) RT-PCR analysis of mRNA for genes that are activated by TGF-β after 24, 48, or 72 h of exposure. Data are presented as fold changes over control values (n = 5 mice/group, means ± SEM) and are normalized to Rps2 expression. * Denotes significant difference from nonexposed control group, p < 0.05. SPP1 = secreted phosphoprotein 1; TIMP1 = tissue inhibitor of metalloproteinase 1; TNC = tenascin C.
